RHEA:76071: (6R)-L-erythro-5,6,7,8-tetrahydrobiopterin(out) + a dicarboxylate(in) = (6R)-L-erythro-5,6,7,8-tetrahydrobiopterin(in) + a dicarboxylate(out)

Left side:
- (6R)-L-erythro-5,6,7,8-tetrahydrobiopterin [sapropterin] (outside): CHEBI:59560; formula C9H15N5O3, charge 0; SMILES C[C@H](O)[C@H](O)[C@H]1CNc2nc(N)[nH]c(=O)c2N1
- a dicarboxylate [dicarboxylic acid dianion] (inside): CHEBI:28965; formula C2O4R, charge -2; SMILES O=C([O-])*C(=O)[O-]
Right side:
- (6R)-L-erythro-5,6,7,8-tetrahydrobiopterin [sapropterin] (inside): CHEBI:59560; formula C9H15N5O3, charge 0; SMILES C[C@H](O)[C@H](O)[C@H]1CNc2nc(N)[nH]c(=O)c2N1
- a dicarboxylate [dicarboxylic acid dianion] (outside): CHEBI:28965; formula C2O4R, charge -2; SMILES O=C([O-])*C(=O)[O-]
Reaction SMILES (left to right): [H][C@]1([C@@H](O)[C@H](C)O)CNC2=C(N1)C(=O)N/C(N)=N\2.O=C([O-])*C(=O)[O-]>>[H][C@]1([C@@H](O)[C@H](C)O)CNC2=C(N1)C(=O)N/C(N)=N\2.O=C([O-])*C(=O)[O-]
Status: approved, transport across a membrane, chemically balanced.

Enzymes curated in Swiss-Prot (14 proteins, 8 organisms):
- Homo sapiens (Human): SLC22A6, Solute carrier family 22 member 6 (Q4U2R8; experimental; PMID:28534121); SLC22A8, Organic anion transporter 3 (Q8TCC7; experimental; PMID:28534121)
- Bos taurus (Bovine): SLC22A6, Solute carrier family 22 member 6 (Q864Z3; by similarity)
- Macaca fascicularis (Crab-eating macaque) (Cynomolgus monkey): SLC22A8, Organic anion transporter 3 (Q4W8A2; by similarity); SLC22A6, Solute carrier family 22 member 6 (Q4W8A3; by similarity)
- Mus musculus (Mouse): Slc22a8, Organic anion transporter 3 (O88909; by similarity); Slc22a6, Solute carrier family 22 member 6 (Q8VC69; by similarity)
- Oryctolagus cuniculus (Rabbit): SLC22A8, Organic anion transporter 3 (Q8HY24; by similarity); SLC22A6, Solute carrier family 22 member 6 (Q9TSY7; by similarity)
- Pongo abelii (Sumatran orangutan) (Pongo pygmaeus abelii): SLC22A8, Organic anion transporter 3 (Q5R9C4; by similarity)
- Rattus norvegicus (Rat): Slc22a6, Solute carrier family 22 member 6 (O35956; by similarity); Slc22a8, Organic anion transporter 3 (Q9R1U7; by similarity)
- Sus scrofa (Pig): SLC22A8, Organic anion transporter 3 (Q70BM6; by similarity); SLC22A6, Solute carrier family 22 member 6 (Q8MK48; by similarity)

Literature: PMID:28534121
